Fur regulon
Ralstonia solanacearum GMI1000, RegPrecise 3

Biological process: Iron homeostasis
Effector: Iron ion, (Fe2+)
Regulator family: FUR
Regulator locus tag: RSp0247, RSc2747
Regulog: Fur - Ralstonia
Regulator type: Transcription factor
Regulation mode: repressor (activator)
Size: 27 genes in 14 operons
Method: comparative genomics reconstruction; positions are relative to the first gene's start codon

Regulated operons:
- RSp0100. Site: AGTGATAATCACTCTCATT at -59 (score 4.6). Genes: RSp0100 (RS03023): putative iron-regulated TonB-dependent transporter.
- RSc2918-RSc2919-RSc2920. Site: AATAAGAATTCTTCTCATT at -56 (score 5.4). Genes: RSc2918 (RS00176): Putative extracytoplasmic function sigma factor (iron-regulated) transcription regulator protein; RSc2919 (RS00175): Putative iron transport-sensory transduction transmembrane protein; RSc2920 (RS00173): Probable iron-regulated ABC transporter, composite ATP-binding transmembrane protein, hydroxamate-type.
- RSc3067. Site: AACGAGAATCATTCTCATT at -81 (score 5.3). Genes: RSc3067 (RS00511): Uncharacterized iron-regulated membrane protein, DUF337 family.
- RSp0244-RSp0243. Sites: ATTGATAATGATTCTTATT at -223 (score 5.5); AATGATTCTTATTTGCATT at -217 (score 4.1). Genes: RSp0244 (RS03722): TonB-dependent outer-membrane hemin transporter; RSp0243 (RS03723): hemin transport protein HmuS; putative Hemin-degrading.
- hemP. Site: AATGATAACGATTCTCATT at -82 (score 5.5). Genes: hemP (RSc1966): putative hemin uptake protein.
- RSc1811. Site: AATGAGAATCATTTTCATC at -33 (score 5). Genes: RSc1811 (RS04237): Putative siderophore synthetase protein.
- RSc1807-RSc1808-RSc1809. Site: AATGAGAATGATTATCAAT at -126 (score 5.6). Genes: RSc1807 (RS04230): Probable iron-regulated TonB-dependent transporter; RSc1808 (RS04232): Probable iron-regulated ABC transporter, composite ATP-binding transmembrane protein; RSc1809 (RS04233): Probable iron-regulated ABC transporter, composite ATP-binding transmembrane protein.
- bfd-bfr. Site: AACAAGAATTGTTCTCATT at -77 (score 5). Genes: bfd (RSc0349): Bacterioferritin-associated ferredoxin; bfr (RSc0350): Bacterioferritin.
- RSp0414. Sites: ATCAAGAATGATTCTCATT at -254 (score 5); ATTGAGAATAATTCTCATT at -70 (score 5.6). Genes: RSp0414 (RS00871): putative iron-regulated TonB-dependent siderophore transporter.
- RSp1062. Site: AATGGGAATTGTTCTCATT at -153 (score 5.1). Genes: RSp1062 (RS02469): putative iron-regulated TonB-dependent transporter.
- RSp0415-RSp0416. Sites: AATGAGAATTATTCTCAAT at -237 (score 5.6); AATGAGAATCATTCTTGAT at -53 (score 5). Genes: RSp0415 (RS00872): Probable RNA polymerase sigma factor FecI; RSp0416 (RS00873): putative iron-regulated TonB-dependent siderophore transporter.
- RSp1640-RSp1641-RSp1642. Site: AATGAGAATCATTATCATC at -48 (score 5.2). Genes: RSp1640 (RS02198): putative transmembrane lipoprotein; RSp1641 (RS02199): hypothetical protein; RSp1642 (RS02200): Uncharacterized iron-regulated membrane protein, DUF337 family.
- RSp0252-feoB-RSp0250. Site: AATGAAAACGATTCGCATT at -66 (score 4.9). Genes: RSp0252 (RS03714): Ferrous iron transport protein A; feoB (RSp0251): Ferrous iron transport protein B; RSp0250 (RS03716): putative transmembrane protein involved in ferrous iron transport.
- tonB-exbB1-exbD1. Site: AATGGGAATCATTATCGTT at -287 (score 5). Genes: tonB (RSc1963): Component of outer membrane metal uptake system, TonB family; exbB1 (RSc1964): Component of outer membrane metal uptake system, ExbB family; exbD1 (RSc1965): Component of outer membrane metal uptake system, ExbD family.
